Automatic matches of the figure's words to Homo sapiens gene names (unchecked): IL33, ST2, MTOR, CD86

Caption: Helminth EVs and myeloid cells.Helminth extracellular vesicles are taken up by myeloid cells, interfering with innate defense pathways. (1) EVs from H. polygyrus are able to downregulate the IL-33 receptor subunit ST2, reducing their ability to respond to this cytokine. (2) EVs from B. malayi contain miRNAs that target components of the mTOR signalling pathway, downregulating it. These effects, as well as others yet characterised, combine to alter the activation state of macrophages. (3) EVs from S. japonicum and B. malayi induce M1 polarisation, whereas H. polygyrus EVs inhibit both M1 and M2 polarisation. (4) Helminth EVs interfere with the expression of components involved in antigen presentation and lymphocyte activation. E. granulosus EVs cause a decrease in MHC II in dendritic cells. E. granulosus and F. hepatica EVs both increase the costimulatory marker CD86 in dendritic cells. (5) Antibodies raised against helminth EVs prevent their action, either by preventing uptake altogether, or leading to their uptake into a degradative pathway in the lysosome.Images are adapted from Servier Medical Art by Servier (http://smart.servier.com/) and modified by the authors under the following terms: Creative Commons Attribution 3.0 Unported (CC BY 3.0).
Paper: Helminth extracellular vesicles: Interactions with the host immune system. Claire Drurey, et al. Mol Immunol. 2021 Sep;137:124-133. PMC8636279, F2
Pathway figure: Helminth extracellular vesicles: Interactions with the host immune system
